Increase, Mitochondrial dysfunction leads to increased，Vascular endothelial dysfunction
Key event relationship 3132, AOP-Wiki
Upstream event: Increase, Mitochondrial dysfunction
Downstream event: increased，Vascular endothelial dysfunction

Part of:
- Nrf2 inhibition leading to vascular disrupting effects through activating apoptosis signal pathway and mitochondrial dysfunction (AOP 509)
- The AOP framework on ROS-mediated oxidative stress induced vascular disrupting effects (AOP 511)